EC 4.2.1.30: glycerol dehydratase

Class: Lyases (EC 4.-.-.-) > Carbon-oxygen lyases (EC 4.2.-.-) > Hydro-lyases (EC 4.2.1.-)
Reaction catalysed:
- glycerol = 3-hydroxypropanal + H2O
Rhea reactions: glycerol = 3-hydroxypropanal + H2O (RHEA:19765)
Cofactors recorded on its proteins: adenosylcob(III)alamin (1)

Swiss-Prot proteins (1 in 1 organisms):
- Citrobacter freundii: dhaB (P45514)
